Curated chemical-gene interactions, Comparative Toxicogenomics Database
Organism: Azumapecten farreri

The compound results in decreased expression of mRNA:
- CYP2D19, GPX2, HSP70, HSPD1, MOA (PMID 25260812)
- AHR, ARNT, CYP3A (PMID 25863327)

The compound results in increased expression of mRNA:
- CYP3A2, GPX5, UXS1 (PMID 25260812)
- GSTP1 (PMID 25863327)

Effects on cell and tissue processes:
- the compound affects glucuronosyltransferase activity, in Gills (PMID 25863327)
- the compound results in increased glucuronosyltransferase activity, in Digestive System (PMID 25863327)
- the compound results in increased glutathione biosynthetic process, in Gills (PMID 25893623)
- the compound results in increased glutathione biosynthetic process, in Digestive System (PMID 25893623)
- the compound results in increased glutathione transferase activity, in Gills (PMID 25863327, 25893623)
- the compound results in increased glutathione transferase activity, in Digestive System (PMID 25863327, 25893623)
- the compound results in decreased sulfotransferase activity, in Digestive System (PMID 25863327)
- the compound results in decreased sulfotransferase activity, in Gills (PMID 25863327)
- the compound results in increased superoxide dismutase activity, in Digestive System (PMID 25893623)
- the compound results in increased superoxide dismutase activity, in Gills (PMID 25893623)

Compound: tetrabromobisphenol A (MeSH C020806)
